Paroxetine
KEGG drug group DG00944

## Class
Neuropsychiatric agent
DG01659  Selective serotonin reuptake inhibitor (SSRI)
Metabolizing enzyme substrate
DG01644  CYP2D6 substrate
Metabolizing enzyme inhibitor
DG01645  CYP2D6 inhibitor

## Members
D02362  Paroxetine (USP/INN)
D02260  Paroxetine hydrochloride hemihydrate (USP); Paroxetine hydrochloride hydrate (JP18)  <JP/US>
D05374  Paroxetine hydrochloride (USP)  <US>
D05375  Paroxetine mesylate (USAN)  <US>

## Comment
ATC code: N06AB05
